Protein: Dppa2 (developmental pluripotency associated 2)
Species: Mus musculus
Database: PhosphoSitePlus regulatory sites
Protein type: Cancer Testis Antigen (CTA)
UniProt: Q9CWH0

Modified sites with a known effect (2):
- K31 sumoylation: ILTLVPFkEEEEPNT | function: sumoylation | process: transcription, inhibited | PMID 31226106; 32937131
- K108 sumoylation: NLSTDGKkVEVYLRL | function: sumoylation | process: transcription, inhibited | note: impairs early embryo development | PMID 31226106
